ML 7
Coturnix, Comparative Toxicogenomics Database, MeSH C070571

ML 7 affects the localization of protein:
- MYH10 (PMID 12729566)
